DISP3
Organism: Homo sapiens
Identifier: Q9P2K9
Protein name: Protein dispatched homolog 3

Regulation collected from pathway and interaction resources:
ESR2 (Estrogen receptor beta) regulates transcription of DISP3 [PAZAR; PMID 21235772]
SMARCA4 (SWI/SNF-related matrix-associated actin-dependent regulator of chromatin subfamily A member 4) regulates transcription of DISP3 [PAZAR; PMID 19505939]
STAT6 (Signal transducer and activator of transcription 6) regulates transcription of DISP3 [PAZAR; PMID 21828071]
Binding partners, no direction known: CA2 [HPRD, SPIKE; PMID 16169070, 17145710]; MYCBP [HPRD, SPIKE; PMID 16169070, 17145710]; RASGRP2 [HPRD, SPIKE; PMID 16169070, 17145710]

Intercellular roles and location: cell surface, intracellular, transmembrane
SignaLink pathways: Hedgehog